MNXR154143: 8-methyl-3-oxo-nonanoyl-ACP NADP oxidoreductase

Reaction: 8-methyl-3-hydroxy-nonanoyl-ACP + NADP(+) = 8-methyl-3-oxo-nonanoyl-ACP + NADPH
Not balanced or not checked.

The same reaction in each source database:
- BiGG 8M3ONO (8-methyl-3-oxo-nonanoyl-ACP NADP oxidoreductase): Nicotinamide adenine dinucleotide phosphate + 8-methyl-3-hydroxy-nonanoyl-ACP = H+ + Nicotinamide adenine dinucleotide phosphate - reduced + 8-methyl-3-oxo-nonanoyl-ACP
